RECON1 (TOP) (SBML model, repository matthiaskoenig/sbmlutils) (part 2 of 4)

E.coli core DFBA model
Model version: 1
TOP model
Main comp DFBA model by combining fba, update and bounds model with additional kinetics in the top model.
Description
This is a metabolism model of Homo sapiens in SBML format.
The content of this model has been carefully created in a manual research effort. This file has been exported from the software COBRApy and further processed with the JSBML-based ModelPolisher application.
Copyright © 2016 The Regents of the University of California.
Redistribution and use of any part of this model from BiGG Models knowledge-base, with or without modification, are permitted provided that the following conditions are met:
Redistributions of this SBML file must retain the above copyright notice, this list of conditions and the following disclaimer.
Redistributions in a different form must reproduce the above copyright notice, this list of conditions and the following disclaimer in the documentation and/or other materials provided with the distribution.
For specific licensing terms about this particular model and regulations of commercial use, see this model in BiGG Models knowledge-base.
References When using content from BiGG Models knowledge-base in your research works, please cite
King ZA, Lu JS, Dräger A, Miller PC, Federowicz S, Lerman JA, Ebrahim A, Palsson BO, and Lewis NE. (2015). BiGG Models: A platform for integrating, standardizing, and sharing genome-scale models. Nucl Acids Res. doi:10.1093/nar/gkv1049

59. EX_acn13acngalgbside_hs_e: (nothing) => dummy_S
   rate = 0
60. EX_acn23acngalgbside_hs_e: (nothing) => dummy_S
   rate = 0
61. EX_acnacngal14acglcgalgluside_hs_e: (nothing) => dummy_S
   rate = 0
62. EX_acnacngalgbside_hs_e: (nothing) => dummy_S
   rate = 0
63. EX_acngalacglcgal14acglcgalgluside_hs_e: (nothing) => dummy_S
   rate = 0
64. EX_ade_e: (nothing) => dummy_S
   rate = 0
65. EX_adn_e: (nothing) => dummy_S
   rate = 0
66. EX_adp_e: (nothing) => dummy_S
   rate = 0
67. EX_adprbp_e: (nothing) => dummy_S
   rate = 0
68. EX_adprib_e: (nothing) => dummy_S
   rate = 0
69. EX_adrn_e: (nothing) => dummy_S
   rate = 0
70. EX_adrnl_e: (nothing) => dummy_S
   rate = 0
71. EX_aflatoxin_e: (nothing) => dummy_S
   rate = 0
72. EX_ahandrostanglc_e: (nothing) => dummy_S
   rate = 0
73. EX_ak2lgchol_hs_e: (nothing) => dummy_S
   rate = 0
74. EX_akg_e: (nothing) => dummy_S
   rate = 0
75. EX_ala_B_e: (nothing) => dummy_S
   rate = 0
76. EX_ala__D_e: (nothing) => dummy_S
   rate = 0
77. EX_ala__L_e: (nothing) => dummy_S
   rate = 0
78. EX_aldstrn_e: (nothing) => dummy_S
   rate = 0
79. EX_amp_e: (nothing) => dummy_S
   rate = 0
80. EX_andrstrn_e: (nothing) => dummy_S
   rate = 0
81. EX_andrstrnglc_e: (nothing) => dummy_S
   rate = 0
82. EX_antipyrene_e: (nothing) => dummy_S
   rate = 0
83. EX_apnnox_e: (nothing) => dummy_S
   rate = 0
84. EX_appnn_e: (nothing) => dummy_S
   rate = 0
85. EX_aprgstrn_e: (nothing) => dummy_S
   rate = 0
86. EX_aqcobal_e: (nothing) => dummy_S
   rate = 0
87. EX_arab__L_e: (nothing) => dummy_S
   rate = 0
88. EX_arach_e: (nothing) => dummy_S
   rate = 0
89. EX_arachd_e: (nothing) => dummy_S
   rate = 0
90. EX_arg__L_e: (nothing) => dummy_S
   rate = 0
91. EX_ascb__L_e: (nothing) => dummy_S
   rate = 0
92. EX_asn__L_e: (nothing) => dummy_S
   rate = 0
93. EX_asp__D_e: (nothing) => dummy_S
   rate = 0
94. EX_asp__L_e: (nothing) => dummy_S
   rate = 0
95. EX_atp_e: (nothing) => dummy_S
   rate = 0
96. EX_avite1_e: (nothing) => dummy_S
   rate = 0
97. EX_avite2_e: (nothing) => dummy_S
   rate = 0
98. EX_bhb_e: (nothing) => dummy_S
   rate = 0
99. EX_bildglcur_e: (nothing) => dummy_S
   rate = 0
100. EX_bilglcur_e: (nothing) => dummy_S
   rate = 0
101. EX_bilirub_e: (nothing) => dummy_S
   rate = 0
102. EX_biocyt_e: (nothing) => dummy_S
   rate = 0
103. EX_btn_e: (nothing) => dummy_S
   rate = 0
104. EX_but_e: (nothing) => dummy_S
   rate = 0
105. EX_bvite_e: (nothing) => dummy_S
   rate = 0
106. EX_bz_e: (nothing) => dummy_S
   rate = 0
107. EX_ca2_e: (nothing) => dummy_S
   rate = 0
108. EX_camp_e: (nothing) => dummy_S
   rate = 0
109. EX_caro_e: (nothing) => dummy_S
   rate = 0
110. EX_carveol_e: (nothing) => dummy_S
   rate = 0
111. EX_cca_d3_e: (nothing) => dummy_S
   rate = 0
112. EX_cgly_e: (nothing) => dummy_S
   rate = 0
113. EX_chol_e: (nothing) => dummy_S
   rate = 0
114. EX_cholate_e: (nothing) => dummy_S
   rate = 0
115. EX_chsterol_e: (nothing) => dummy_S
   rate = 0
116. EX_chtn_e: (nothing) => dummy_S
   rate = 0
117. EX_cit_e: (nothing) => dummy_S
   rate = 0
118. EX_cl_e: (nothing) => dummy_S
   rate = 0
119. EX_cmp_e: (nothing) => dummy_S
   rate = 0
120. EX_co2_e: (nothing) => dummy_S
   rate = 0
121. EX_co_e: (nothing) => dummy_S
   rate = 0
122. EX_coumarin_e: (nothing) => dummy_S
   rate = 0
123. EX_creat_e: (nothing) => dummy_S
   rate = 0
124. EX_crmp_hs_e: (nothing) => dummy_S
   rate = 0
125. EX_crn_e: (nothing) => dummy_S
   rate = 0
126. EX_crvnc_e: (nothing) => dummy_S
   rate = 0
127. EX_csn_e: (nothing) => dummy_S
   rate = 0
128. EX_cspg_a_e: (nothing) => dummy_S
   rate = 0
129. EX_cspg_b_e: (nothing) => dummy_S
   rate = 0
130. EX_cspg_c_e: (nothing) => dummy_S
   rate = 0
131. EX_cspg_d_e: (nothing) => dummy_S
   rate = 0
132. EX_cspg_e_e: (nothing) => dummy_S
   rate = 0
133. EX_cyan_e: (nothing) => dummy_S
   rate = 0
134. EX_cys__L_e: (nothing) => dummy_S
   rate = 0
135. EX_cytd_e: (nothing) => dummy_S
   rate = 0
136. EX_dad_2_e: (nothing) => dummy_S
   rate = 0
137. EX_dad_5_e: (nothing) => dummy_S
   rate = 0
138. EX_dag_hs_e: (nothing) => dummy_S
   rate = 0
139. EX_dcsptn1_e: (nothing) => dummy_S
   rate = 0
140. EX_dcyt_e: (nothing) => dummy_S
   rate = 0
141. EX_debrisoquine_e: (nothing) => dummy_S
   rate = 0
142. EX_dgchol_e: (nothing) => dummy_S
   rate = 0
143. EX_dgsn_e: (nothing) => dummy_S
   rate = 0
144. EX_dhdascb_e: (nothing) => dummy_S
   rate = 0
145. EX_dheas_e: (nothing) => dummy_S
   rate = 0
146. EX_dhf_e: (nothing) => dummy_S
   rate = 0
147. EX_digalsgalside_hs_e: (nothing) => dummy_S
   rate = 0
148. EX_din_e: (nothing) => dummy_S
   rate = 0
149. EX_dlnlcg_e: (nothing) => dummy_S
   rate = 0
150. EX_dmantipyrine_e: (nothing) => dummy_S
   rate = 0
151. EX_dmhptcrn_e: (nothing) => dummy_S
   rate = 0
152. EX_dopa_e: (nothing) => dummy_S
   rate = 0
153. EX_dopasf_e: (nothing) => dummy_S
   rate = 0
154. EX_drib_e: (nothing) => dummy_S
   rate = 0
155. EX_duri_e: (nothing) => dummy_S
   rate = 0
156. EX_eaflatoxin_e: (nothing) => dummy_S
   rate = 0
157. EX_ebastine_e: (nothing) => dummy_S
   rate = 0
158. EX_ebastineoh_e: (nothing) => dummy_S
   rate = 0
159. EX_eicostet_e: (nothing) => dummy_S
   rate = 0
160. EX_elaid_e: (nothing) => dummy_S
   rate = 0
161. EX_estradiolglc_e: (nothing) => dummy_S
   rate = 0
162. EX_estriolglc_e: (nothing) => dummy_S
   rate = 0
163. EX_estroneglc_e: (nothing) => dummy_S
   rate = 0
164. EX_estrones_e: (nothing) => dummy_S
   rate = 0
165. EX_etoh_e: (nothing) => dummy_S
   rate = 0
166. EX_fe2_e: (nothing) => dummy_S
   rate = 0
167. EX_fe3_e: (nothing) => dummy_S
   rate = 0
168. EX_fol_e: (nothing) => dummy_S
   rate = 0
169. EX_for_e: (nothing) => dummy_S
   rate = 0
170. EX_fru_e: (nothing) => dummy_S
   rate = 0
171. EX_fuc13galacglcgal14acglcgalgluside_hs_e: (nothing) => dummy_S
   rate = 0
172. EX_fuc14galacglcgalgluside_hs_e: (nothing) => dummy_S
   rate = 0
173. EX_fuc__L_e: (nothing) => dummy_S
   rate = 0
174. EX_fucacgalfucgalacglcgalgluside_hs_e: (nothing) => dummy_S
   rate = 0
175. EX_fucacngal14acglcgalgluside_hs_e: (nothing) => dummy_S
   rate = 0
176. EX_fucacngalacglcgalgluside_hs_e: (nothing) => dummy_S
   rate = 0
177. EX_fucfuc12gal14acglcgalgluside_hs_e: (nothing) => dummy_S
   rate = 0
178. EX_fucfuc132galacglcgal14acglcgalgluside_hs_e: (nothing) => dummy_S
   rate = 0
179. EX_fucfucfucgalacglc13galacglcgal14acglcgalgluside_hs_e: (nothing) => dummy_S
   rate = 0
180. EX_fucfucfucgalacglcgal14acglcgalgluside_hs_e: (nothing) => dummy_S
   rate = 0
181. EX_fucfucgalacglcgalgluside_hs_e: (nothing) => dummy_S
   rate = 0
182. EX_fucgal14acglcgalgluside_hs_e: (nothing) => dummy_S
   rate = 0
183. EX_fucgalfucgalacglcgalgluside_hs_e: (nothing) => dummy_S
   rate = 0
184. EX_fucgalgbside_hs_e: (nothing) => dummy_S
   rate = 0
185. EX_gal_e: (nothing) => dummy_S
   rate = 0
186. EX_galacglcgalgbside_hs_e: (nothing) => dummy_S
   rate = 0
187. EX_galfuc12gal14acglcgalgluside_hs_e: (nothing) => dummy_S
   rate = 0
188. EX_galfucgalacglcgal14acglcgalgluside_hs_e: (nothing) => dummy_S
   rate = 0
189. EX_galgalfucfucgalacglcgalacglcgal14acglcgalgluside_hs_e: (nothing) => dummy_S
   rate = 0
190. EX_galgalgalthcrm_hs_e: (nothing) => dummy_S
   rate = 0
191. EX_gam_e: (nothing) => dummy_S
   rate = 0
192. EX_gbside_hs_e: (nothing) => dummy_S
   rate = 0
193. EX_gchola_e: (nothing) => dummy_S
   rate = 0
194. EX_gd1b2_hs_e: (nothing) => dummy_S
   rate = 0
195. EX_gd1c_hs_e: (nothing) => dummy_S
   rate = 0
196. EX_gdchola_e: (nothing) => dummy_S
   rate = 0
197. EX_gdp_e: (nothing) => dummy_S
   rate = 0
198. EX_glc__D_e: (nothing) => dummy_S
   rate = 0
199. EX_gln__L_e: (nothing) => dummy_S
   rate = 0
200. EX_glu__L_e: (nothing) => dummy_S
   rate = 0
201. EX_gluala_e: (nothing) => dummy_S
   rate = 0
202. EX_gly_e: (nothing) => dummy_S
   rate = 0
203. EX_glyb_e: (nothing) => dummy_S
   rate = 0
204. EX_glyc_e: (nothing) => dummy_S
   rate = 0
205. EX_glyc__S_e: (nothing) => dummy_S
   rate = 0
206. EX_glygn2_e: (nothing) => dummy_S
   rate = 0
207. EX_glygn4_e: (nothing) => dummy_S
   rate = 0
208. EX_glygn5_e: (nothing) => dummy_S
   rate = 0
209. EX_gmp_e: (nothing) => dummy_S
   rate = 0
210. EX_gp1c_hs_e: (nothing) => dummy_S
   rate = 0
211. EX_gp1calpha_hs_e: (nothing) => dummy_S
   rate = 0
212. EX_gq1b_hs_e: (nothing) => dummy_S
   rate = 0
213. EX_gq1balpha_hs_e: (nothing) => dummy_S
   rate = 0
214. EX_gsn_e: (nothing) => dummy_S
   rate = 0
215. EX_gt1a_hs_e: (nothing) => dummy_S
   rate = 0
216. EX_gthox_e: (nothing) => dummy_S
   rate = 0
217. EX_gthrd_e: (nothing) => dummy_S
   rate = 0
218. EX_gtp_e: (nothing) => dummy_S
   rate = 0
219. EX_gua_e: (nothing) => dummy_S
   rate = 0
220. EX_h2o2_e: (nothing) => dummy_S
   rate = 0
221. EX_h2o_e: (nothing) => dummy_S
   rate = 0
222. EX_h_e: (nothing) => dummy_S
   rate = 0
223. EX_ha_e: (nothing) => dummy_S
   rate = 0
224. EX_ha_pre1_e: (nothing) => dummy_S
   rate = 0
225. EX_hco3_e: (nothing) => dummy_S
   rate = 0
226. EX_hcoumarin_e: (nothing) => dummy_S
   rate = 0
227. EX_hdca_e: (nothing) => dummy_S
   rate = 0
228. EX_hdcea_e: (nothing) => dummy_S
   rate = 0
229. EX_hestratriol_e: (nothing) => dummy_S
   rate = 0
230. EX_hexc_e: (nothing) => dummy_S
   rate = 0
231. EX_his__L_e: (nothing) => dummy_S
   rate = 0
232. EX_hista_e: (nothing) => dummy_S
   rate = 0
233. EX_hom__L_e: (nothing) => dummy_S
   rate = 0
234. EX_hpdca_e: (nothing) => dummy_S
   rate = 0
235. EX_hspg_e: (nothing) => dummy_S
   rate = 0
236. EX_htaxol_e: (nothing) => dummy_S
   rate = 0
237. EX_hxan_e: (nothing) => dummy_S
   rate = 0
238. EX_i_e: (nothing) => dummy_S
   rate = 0
239. EX_idp_e: (nothing) => dummy_S
   rate = 0
240. EX_ile__L_e: (nothing) => dummy_S
   rate = 0
241. EX_imp_e: (nothing) => dummy_S
   rate = 0
242. EX_inost_e: (nothing) => dummy_S
   rate = 0
243. EX_ins_e: (nothing) => dummy_S
   rate = 0
244. EX_k_e: (nothing) => dummy_S
   rate = 0
245. EX_ksi_e: (nothing) => dummy_S
   rate = 0
246. EX_ksi_deg1_e: (nothing) => dummy_S
   rate = 0
247. EX_ksii_core2_e: (nothing) => dummy_S
   rate = 0
248. EX_ksii_core4_e: (nothing) => dummy_S
   rate = 0
249. EX_lac__D_e: (nothing) => dummy_S
   rate = 0
250. EX_lac__L_e: (nothing) => dummy_S
   rate = 0
251. EX_lcts_e: (nothing) => dummy_S
   rate = 0
252. EX_leu__L_e: (nothing) => dummy_S
   rate = 0
253. EX_leuktrC4_e: (nothing) => dummy_S
   rate = 0
254. EX_lgnc_e: (nothing) => dummy_S
   rate = 0
255. EX_limnen_e: (nothing) => dummy_S
   rate = 0
256. EX_lipoate_e: (nothing) => dummy_S
   rate = 0
257. EX_lneldc_e: (nothing) => dummy_S
   rate = 0
258. EX_lnlc_e: (nothing) => dummy_S
   rate = 0
259. EX_lnlnca_e: (nothing) => dummy_S
   rate = 0
260. EX_lnlncg_e: (nothing) => dummy_S
   rate = 0
261. EX_lpchol_hs_e: (nothing) => dummy_S
   rate = 0
262. EX_lys__L_e: (nothing) => dummy_S
   rate = 0
263. EX_mag_hs_e: (nothing) => dummy_S
   rate = 0
264. EX_malt_e: (nothing) => dummy_S
   rate = 0
265. EX_malttr_e: (nothing) => dummy_S
   rate = 0
266. EX_man_e: (nothing) => dummy_S
   rate = 0
267. EX_meoh_e: (nothing) => dummy_S
   rate = 0
268. EX_mepi_e: (nothing) => dummy_S
   rate = 0
269. EX_mercplaccys_e: (nothing) => dummy_S
   rate = 0
270. EX_met__L_e: (nothing) => dummy_S
   rate = 0
271. EX_mthgxl_e: (nothing) => dummy_S
   rate = 0
272. EX_n2m2nmasn_e: (nothing) => dummy_S
   rate = 0
273. EX_na1_e: (nothing) => dummy_S
   rate = 0
274. EX_nac_e: (nothing) => dummy_S
   rate = 0
275. EX_nad_e: (nothing) => dummy_S
   rate = 0
276. EX_nadp_e: (nothing) => dummy_S
   rate = 0
277. EX_ncam_e: (nothing) => dummy_S
   rate = 0
278. EX_nh4_e: (nothing) => dummy_S
   rate = 0
279. EX_nifedipine_e: (nothing) => dummy_S
   rate = 0
280. EX_no_e: (nothing) => dummy_S
   rate = 0
281. EX_npthl_e: (nothing) => dummy_S
   rate = 0
282. EX_nrpphr_e: (nothing) => dummy_S
   rate = 0
283. EX_nrpphrsf_e: (nothing) => dummy_S
   rate = 0
284. EX_nrvnc_e: (nothing) => dummy_S
   rate = 0
285. EX_o2_e: (nothing) => dummy_S
   rate = 0
286. EX_o2s_e: (nothing) => dummy_S
   rate = 0
287. EX_oagd3_hs_e: (nothing) => dummy_S
   rate = 0
288. EX_oagt3_hs_e: (nothing) => dummy_S
   rate = 0
289. EX_ocdca_e: (nothing) => dummy_S
   rate = 0
290. EX_ocdcea_e: (nothing) => dummy_S
   rate = 0
291. EX_octa_e: (nothing) => dummy_S
   rate = 0
292. EX_oh1_e: (nothing) => dummy_S
   rate = 0
293. EX_omeprazole_e: (nothing) => dummy_S
   rate = 0
294. EX_onpthl_e: (nothing) => dummy_S
   rate = 0
295. EX_orn_e: (nothing) => dummy_S
   rate = 0
296. EX_oxa_e: (nothing) => dummy_S
   rate = 0
297. EX_paf_hs_e: (nothing) => dummy_S
   rate = 0
298. EX_pchol_hs_e: (nothing) => dummy_S
   rate = 0
299. EX_pe_hs_e: (nothing) => dummy_S
   rate = 0
300. EX_peplys_e: (nothing) => dummy_S
   rate = 0
301. EX_perillyl_e: (nothing) => dummy_S
   rate = 0
302. EX_pglyc_hs_e: (nothing) => dummy_S
   rate = 0
303. EX_phe__L_e: (nothing) => dummy_S
   rate = 0
304. EX_pheacgln_e: (nothing) => dummy_S
   rate = 0
305. EX_pheme_e: (nothing) => dummy_S
   rate = 0
306. EX_phllqne_e: (nothing) => dummy_S
   rate = 0
307. EX_phyt_e: (nothing) => dummy_S
   rate = 0
308. EX_pi_e: (nothing) => dummy_S
   rate = 0
309. EX_pnto__R_e: (nothing) => dummy_S
   rate = 0
310. EX_ppa_e: (nothing) => dummy_S
   rate = 0
311. EX_pro__D_e: (nothing) => dummy_S
   rate = 0
312. EX_pro__L_e: (nothing) => dummy_S
   rate = 0
313. EX_prostgd2_e: (nothing) => dummy_S
   rate = 0
314. EX_prostge1_e: (nothing) => dummy_S
   rate = 0
315. EX_prostge2_e: (nothing) => dummy_S
   rate = 0
316. EX_prostgf2_e: (nothing) => dummy_S
   rate = 0
317. EX_ps_hs_e: (nothing) => dummy_S
   rate = 0
318. EX_ptdca_e: (nothing) => dummy_S
   rate = 0
319. EX_pydam_e: (nothing) => dummy_S
   rate = 0
320. EX_pydx_e: (nothing) => dummy_S
   rate = 0
321. EX_pydxn_e: (nothing) => dummy_S
   rate = 0
322. EX_pyr_e: (nothing) => dummy_S
   rate = 0
323. EX_rbt_e: (nothing) => dummy_S
   rate = 0
324. EX_retfa_e: (nothing) => dummy_S
   rate = 0
325. EX_retinol_9_cis_e: (nothing) => dummy_S
   rate = 0
326. EX_retinol_e: (nothing) => dummy_S
   rate = 0
327. EX_retinol_cis_11_e: (nothing) => dummy_S
   rate = 0
328. EX_retn_e: (nothing) => dummy_S
   rate = 0
329. EX_retnglc_e: (nothing) => dummy_S
   rate = 0
330. EX_retpalm_e: (nothing) => dummy_S
   rate = 0
331. EX_rib__D_e: (nothing) => dummy_S
   rate = 0
332. EX_ribflv_e: (nothing) => dummy_S
   rate = 0
333. EX_s2l2fn2m2masn_e: (nothing) => dummy_S
   rate = 0
334. EX_s2l2n2m2masn_e: (nothing) => dummy_S
   rate = 0
335. EX_sarcs_e: (nothing) => dummy_S
   rate = 0
336. EX_sel_e: (nothing) => dummy_S
   rate = 0
337. EX_ser__D_e: (nothing) => dummy_S
   rate = 0
338. EX_ser__L_e: (nothing) => dummy_S
   rate = 0
339. EX_sl__L_e: (nothing) => dummy_S
   rate = 0
340. EX_so4_e: (nothing) => dummy_S
   rate = 0
341. EX_spc_hs_e: (nothing) => dummy_S
   rate = 0
342. EX_sph1p_e: (nothing) => dummy_S
   rate = 0
343. EX_sphs1p_e: (nothing) => dummy_S
   rate = 0
344. EX_srtn_e: (nothing) => dummy_S
   rate = 0
345. EX_strch1_e: (nothing) => dummy_S
   rate = 0
346. EX_strch2_e: (nothing) => dummy_S
   rate = 0
347. EX_strdnc_e: (nothing) => dummy_S
   rate = 0
348. EX_succ_e: (nothing) => dummy_S
   rate = 0
349. EX_sucr_e: (nothing) => dummy_S
   rate = 0
350. EX_tag_hs_e: (nothing) => dummy_S
   rate = 0
351. EX_tag__D_e: (nothing) => dummy_S
   rate = 0
352. EX_taur_e: (nothing) => dummy_S
   rate = 0
353. EX_taxol_e: (nothing) => dummy_S
   rate = 0
354. EX_tchola_e: (nothing) => dummy_S
   rate = 0
355. EX_tcynt_e: (nothing) => dummy_S
   rate = 0
356. EX_tdchola_e: (nothing) => dummy_S
   rate = 0
357. EX_tethex3_e: (nothing) => dummy_S
   rate = 0
358. EX_tetpent3_e: (nothing) => dummy_S
   rate = 0
359. EX_tetpent6_e: (nothing) => dummy_S
   rate = 0
360. EX_tettet6_e: (nothing) => dummy_S
   rate = 0
361. EX_thf_e: (nothing) => dummy_S
   rate = 0
362. EX_thm_e: (nothing) => dummy_S
   rate = 0
363. EX_thmmp_e: (nothing) => dummy_S
   rate = 0
364. EX_thmtp_e: (nothing) => dummy_S
   rate = 0
365. EX_thr__L_e: (nothing) => dummy_S
   rate = 0
366. EX_thym_e: (nothing) => dummy_S
   rate = 0
367. EX_thymd_e: (nothing) => dummy_S
   rate = 0
368. EX_thyox__L_e: (nothing) => dummy_S
   rate = 0
369. EX_tmndnc_e: (nothing) => dummy_S
   rate = 0
370. EX_tolbutamide_e: (nothing) => dummy_S
   rate = 0
371. EX_tre_e: (nothing) => dummy_S
   rate = 0
372. EX_triodthy_e: (nothing) => dummy_S
   rate = 0
373. EX_triodthysuf_e: (nothing) => dummy_S
   rate = 0
374. EX_trp__L_e: (nothing) => dummy_S
   rate = 0
375. EX_tststeroneglc_e: (nothing) => dummy_S
   rate = 0
376. EX_tststerones_e: (nothing) => dummy_S
   rate = 0
377. EX_tsul_e: (nothing) => dummy_S
   rate = 0
378. EX_ttdca_e: (nothing) => dummy_S
   rate = 0
379. EX_txa2_e: (nothing) => dummy_S
   rate = 0
380. EX_tymsf_e: (nothing) => dummy_S
   rate = 0
381. EX_tyr__L_e: (nothing) => dummy_S
   rate = 0
382. EX_udp_e: (nothing) => dummy_S
   rate = 0
383. EX_ump_e: (nothing) => dummy_S
   rate = 0
384. EX_ura_e: (nothing) => dummy_S
   rate = 0
385. EX_urate_e: (nothing) => dummy_S
   rate = 0
386. EX_urea_e: (nothing) => dummy_S
   rate = 0
387. EX_uri_e: (nothing) => dummy_S
   rate = 0
388. EX_utp_e: (nothing) => dummy_S
   rate = 0
389. EX_vacc_e: (nothing) => dummy_S
   rate = 0
390. EX_val__L_e: (nothing) => dummy_S
   rate = 0
391. EX_vitd2_e: (nothing) => dummy_S
   rate = 0
392. EX_vitd3_e: (nothing) => dummy_S
   rate = 0
393. EX_whddca_e: (nothing) => dummy_S
   rate = 0
394. EX_whhdca_e: (nothing) => dummy_S
   rate = 0
395. EX_whtststerone_e: (nothing) => dummy_S
   rate = 0
396. EX_whttdca_e: (nothing) => dummy_S
   rate = 0
397. EX_xolest2_hs_e: (nothing) => dummy_S
   rate = 0
398. EX_xolest_hs_e: (nothing) => dummy_S
   rate = 0
399. EX_xoltri24_e: (nothing) => dummy_S
   rate = 0
400. EX_xoltri25_e: (nothing) => dummy_S
   rate = 0
401. EX_xoltri27_e: (nothing) => dummy_S
   rate = 0
402. EX_xyl__D_e: (nothing) => dummy_S
   rate = 0
403. EX_xylt_e: (nothing) => dummy_S
   rate = 0
404. EX_gtocophe_e: (nothing) => dummy_S
   rate = 0

Rules and equations
- pEX_M_10fthf5glu_e = EX_M_10fthf5glu_e
- pEX_M_10fthf6glu_e = EX_M_10fthf6glu_e
- pEX_M_10fthf7glu_e = EX_M_10fthf7glu_e
- pEX_M_10fthf_e = EX_M_10fthf_e
- pEX_M_11_cis_retfa_e = EX_M_11_cis_retfa_e
- pEX_M_13_cis_retnglc_e = EX_M_13_cis_retnglc_e
- pEX_M_1glyc_hs_e = EX_M_1glyc_hs_e
- pEX_M_1mncam_e = EX_M_1mncam_e
- pEX_M_2425dhvitd2_e = EX_M_2425dhvitd2_e
- pEX_M_2425dhvitd3_e = EX_M_2425dhvitd3_e
- pEX_M_24nph_e = EX_M_24nph_e
- pEX_M_25hvitd2_e = EX_M_25hvitd2_e
- pEX_M_25hvitd3_e = EX_M_25hvitd3_e
- pEX_M_2hb_e = EX_M_2hb_e
- pEX_M_2mcit_e = EX_M_2mcit_e
- pEX_M_34dhoxpeg_e = EX_M_34dhoxpeg_e
- pEX_M_34dhphe_e = EX_M_34dhphe_e
- pEX_M_35cgmp_e = EX_M_35cgmp_e
- pEX_M_3aib__D_e = EX_M_3aib__D_e
- pEX_M_3aib_e = EX_M_3aib_e
- pEX_M_3mlda_e = EX_M_3mlda_e
- pEX_M_4abut_e = EX_M_4abut_e
- pEX_M_4hdebrisoquine_e = EX_M_4hdebrisoquine_e
- pEX_M_4hphac_e = EX_M_4hphac_e
- pEX_M_4mtolbutamide_e = EX_M_4mtolbutamide_e
- pEX_M_4nph_e = EX_M_4nph_e
- pEX_M_4nphsf_e = EX_M_4nphsf_e
- pEX_M_4pyrdx_e = EX_M_4pyrdx_e
- pEX_M_5adtststerone_e = EX_M_5adtststerone_e
- pEX_M_5adtststeroneglc_e = EX_M_5adtststeroneglc_e
- pEX_M_5adtststerones_e = EX_M_5adtststerones_e
- pEX_M_5dhf_e = EX_M_5dhf_e
- pEX_M_5fthf_e = EX_M_5fthf_e
- pEX_M_5homeprazole_e = EX_M_5homeprazole_e
- pEX_M_5htrp_e = EX_M_5htrp_e
- pEX_M_5mthf_e = EX_M_5mthf_e
- pEX_M_5thf_e = EX_M_5thf_e
- pEX_M_6dhf_e = EX_M_6dhf_e
- pEX_M_6htststerone_e = EX_M_6htststerone_e
- pEX_M_6thf_e = EX_M_6thf_e
- pEX_M_7dhf_e = EX_M_7dhf_e
- pEX_M_7thf_e = EX_M_7thf_e
- pEX_M_9_cis_retfa_e = EX_M_9_cis_retfa_e
- pEX_clpnd_e = EX_clpnd_e
- pEX_cysi__L_e = EX_cysi__L_e
- pEX_Rtotal2_e = EX_Rtotal2_e
- pEX_Rtotal3_e = EX_Rtotal3_e
- pEX_Rtotal_e = EX_Rtotal_e
- pEX_Tyr_ggn_e = EX_Tyr_ggn_e
- pEX_abt_e = EX_abt_e
- pEX_ac_e = EX_ac_e
- pEX_acac_e = EX_acac_e
- pEX_acald_e = EX_acald_e
- pEX_acetone_e = EX_acetone_e
- pEX_acgalfucgalacgalfuc12gal14acglcgalgluside_hs_e = EX_acgalfucgalacgalfuc12gal14acglcgalgluside_hs_e
- pEX_acgalfucgalacgalfucgalacglcgal14acglcgalgluside_hs_e = EX_acgalfucgalacgalfucgalacglcgal14acglcgalgluside_hs_e
- pEX_acgam_e = EX_acgam_e
- pEX_ach_e = EX_ach_e
- pEX_acn13acngalgbside_hs_e = EX_acn13acngalgbside_hs_e
- pEX_acn23acngalgbside_hs_e = EX_acn23acngalgbside_hs_e
- pEX_acnacngal14acglcgalgluside_hs_e = EX_acnacngal14acglcgalgluside_hs_e
- pEX_acnacngalgbside_hs_e = EX_acnacngalgbside_hs_e
- pEX_acngalacglcgal14acglcgalgluside_hs_e = EX_acngalacglcgal14acglcgalgluside_hs_e
- pEX_ade_e = EX_ade_e
- pEX_adn_e = EX_adn_e
- pEX_adp_e = EX_adp_e
- pEX_adprbp_e = EX_adprbp_e
- pEX_adprib_e = EX_adprib_e
- pEX_adrn_e = EX_adrn_e
- pEX_adrnl_e = EX_adrnl_e
- pEX_aflatoxin_e = EX_aflatoxin_e
- pEX_ahandrostanglc_e = EX_ahandrostanglc_e
- pEX_ak2lgchol_hs_e = EX_ak2lgchol_hs_e
- pEX_akg_e = EX_akg_e
- pEX_ala_B_e = EX_ala_B_e
- pEX_ala__D_e = EX_ala__D_e
- pEX_ala__L_e = EX_ala__L_e
- pEX_aldstrn_e = EX_aldstrn_e
- pEX_amp_e = EX_amp_e
- pEX_andrstrn_e = EX_andrstrn_e
- pEX_andrstrnglc_e = EX_andrstrnglc_e
- pEX_antipyrene_e = EX_antipyrene_e
- pEX_apnnox_e = EX_apnnox_e
- pEX_appnn_e = EX_appnn_e
- pEX_aprgstrn_e = EX_aprgstrn_e
- pEX_aqcobal_e = EX_aqcobal_e
- pEX_arab__L_e = EX_arab__L_e
- pEX_arach_e = EX_arach_e
- pEX_arachd_e = EX_arachd_e
- pEX_arg__L_e = EX_arg__L_e
- pEX_ascb__L_e = EX_ascb__L_e
- pEX_asn__L_e = EX_asn__L_e
- pEX_asp__D_e = EX_asp__D_e
- pEX_asp__L_e = EX_asp__L_e
- pEX_atp_e = EX_atp_e
- pEX_avite1_e = EX_avite1_e
- pEX_avite2_e = EX_avite2_e
- pEX_bhb_e = EX_bhb_e
- pEX_bildglcur_e = EX_bildglcur_e
- pEX_bilglcur_e = EX_bilglcur_e
- pEX_bilirub_e = EX_bilirub_e
- pEX_biocyt_e = EX_biocyt_e
- pEX_btn_e = EX_btn_e
- pEX_but_e = EX_but_e
- pEX_bvite_e = EX_bvite_e
- pEX_bz_e = EX_bz_e
- pEX_ca2_e = EX_ca2_e
- pEX_camp_e = EX_camp_e
- pEX_caro_e = EX_caro_e
- pEX_carveol_e = EX_carveol_e
- pEX_cca_d3_e = EX_cca_d3_e
- pEX_cgly_e = EX_cgly_e
- pEX_chol_e = EX_chol_e
- pEX_cholate_e = EX_cholate_e
- pEX_chsterol_e = EX_chsterol_e
- pEX_chtn_e = EX_chtn_e
- pEX_cit_e = EX_cit_e
- pEX_cl_e = EX_cl_e
- pEX_cmp_e = EX_cmp_e
- pEX_co2_e = EX_co2_e
- pEX_co_e = EX_co_e
- pEX_coumarin_e = EX_coumarin_e
- pEX_creat_e = EX_creat_e
- pEX_crmp_hs_e = EX_crmp_hs_e
- pEX_crn_e = EX_crn_e
- pEX_crvnc_e = EX_crvnc_e
- pEX_csn_e = EX_csn_e
- pEX_cspg_a_e = EX_cspg_a_e
- pEX_cspg_b_e = EX_cspg_b_e
- pEX_cspg_c_e = EX_cspg_c_e
- pEX_cspg_d_e = EX_cspg_d_e
- pEX_cspg_e_e = EX_cspg_e_e
- pEX_cyan_e = EX_cyan_e
- pEX_cys__L_e = EX_cys__L_e
- pEX_cytd_e = EX_cytd_e
- pEX_dad_2_e = EX_dad_2_e
- pEX_dad_5_e = EX_dad_5_e
- pEX_dag_hs_e = EX_dag_hs_e
- pEX_dcsptn1_e = EX_dcsptn1_e
- pEX_dcyt_e = EX_dcyt_e
- pEX_debrisoquine_e = EX_debrisoquine_e
- pEX_dgchol_e = EX_dgchol_e
- pEX_dgsn_e = EX_dgsn_e
- pEX_dhdascb_e = EX_dhdascb_e
- pEX_dheas_e = EX_dheas_e
- pEX_dhf_e = EX_dhf_e
- pEX_digalsgalside_hs_e = EX_digalsgalside_hs_e
- pEX_din_e = EX_din_e
- pEX_dlnlcg_e = EX_dlnlcg_e
- pEX_dmantipyrine_e = EX_dmantipyrine_e
- pEX_dmhptcrn_e = EX_dmhptcrn_e
- pEX_dopa_e = EX_dopa_e
- pEX_dopasf_e = EX_dopasf_e
- pEX_drib_e = EX_drib_e
- pEX_duri_e = EX_duri_e
- pEX_eaflatoxin_e = EX_eaflatoxin_e
- pEX_ebastine_e = EX_ebastine_e
- pEX_ebastineoh_e = EX_ebastineoh_e
- pEX_eicostet_e = EX_eicostet_e
- pEX_elaid_e = EX_elaid_e
- pEX_estradiolglc_e = EX_estradiolglc_e
- pEX_estriolglc_e = EX_estriolglc_e
- pEX_estroneglc_e = EX_estroneglc_e
- pEX_estrones_e = EX_estrones_e
- pEX_etoh_e = EX_etoh_e
- pEX_fe2_e = EX_fe2_e
- pEX_fe3_e = EX_fe3_e
- pEX_fol_e = EX_fol_e
- pEX_for_e = EX_for_e
- pEX_fru_e = EX_fru_e
- pEX_fuc13galacglcgal14acglcgalgluside_hs_e = EX_fuc13galacglcgal14acglcgalgluside_hs_e
- pEX_fuc14galacglcgalgluside_hs_e = EX_fuc14galacglcgalgluside_hs_e
- pEX_fuc__L_e = EX_fuc__L_e
- pEX_fucacgalfucgalacglcgalgluside_hs_e = EX_fucacgalfucgalacglcgalgluside_hs_e
- pEX_fucacngal14acglcgalgluside_hs_e = EX_fucacngal14acglcgalgluside_hs_e
- pEX_fucacngalacglcgalgluside_hs_e = EX_fucacngalacglcgalgluside_hs_e
- pEX_fucfuc12gal14acglcgalgluside_hs_e = EX_fucfuc12gal14acglcgalgluside_hs_e
- pEX_fucfuc132galacglcgal14acglcgalgluside_hs_e = EX_fucfuc132galacglcgal14acglcgalgluside_hs_e
- pEX_fucfucfucgalacglc13galacglcgal14acglcgalgluside_hs_e = EX_fucfucfucgalacglc13galacglcgal14acglcgalgluside_hs_e
- pEX_fucfucfucgalacglcgal14acglcgalgluside_hs_e = EX_fucfucfucgalacglcgal14acglcgalgluside_hs_e
- pEX_fucfucgalacglcgalgluside_hs_e = EX_fucfucgalacglcgalgluside_hs_e
- pEX_fucgal14acglcgalgluside_hs_e = EX_fucgal14acglcgalgluside_hs_e
- pEX_fucgalfucgalacglcgalgluside_hs_e = EX_fucgalfucgalacglcgalgluside_hs_e
- pEX_fucgalgbside_hs_e = EX_fucgalgbside_hs_e
- pEX_gal_e = EX_gal_e
- pEX_galacglcgalgbside_hs_e = EX_galacglcgalgbside_hs_e